One subsystem of iIS312_Amastigote, a genome-scale metabolic model of Trypanosoma cruzi Dm28c: 1 reaction and 1 gene.

- 3-Hydroxy-2-methylpropanoate + NAD+ ⇌ H+ + S Methylmalonate semialdehyde + NADH in the mitochondria. 3-hydroxyacyl-CoA dehydrogenase, encoded by TCDM_04758.

Subsystem: *Caprolactam Degradation